SETD6 (Homo sapiens): relations recorded in Comparative Toxicogenomics Database

SETD6 is affected by (-)-demecolcine [PMID 23649840]; 17beta-estradiol [PMID 32030086]; 4,4'-sulfonyldiphenol [PMID 31601247]; Selenium [PMID 19244175]; Vincristine [PMID 23649840]; Vitamin E [PMID 19244175]; acrolein [PMID 32699268]; alpha-pinene [PMID 32699268]; aristolochic acid A [PMID 33212167]; atrazine [PMID 22378314]; berberine [PMID 27311644]; bisphenol A [PMID 25181051, 32030086]; copper(II) sulfate [PMID 19549813]; crocidolite asbestos [PMID 29523930]; ethyl methanesulfonate [PMID 23649840]; menadione [PMID 20044591]; methotrexate [PMID 17400583]; methyl methanesulfonate [PMID 23649840]; ozone [PMID 32699268]; quercetin [PMID 21632981]; silicon dioxide [PMID 25895662]; sunitinib [PMID 31533062]; valproic acid [PMID 23179753, 25979313]; volatile organic compound [PMID 32699268].